MNXR151623: (S)-3-Hydroxyisobutyryl-CoA hydrolase

Reaction: 3-hydroxy-2-methylpropanoate + H(+) + CoA = (R)-3-hydroxy-isobutanoyl-CoA + H2O
Mass and charge balanced.
Compounds:
- 3-hydroxy-2-methylpropanoate (MNXM1105919; chebi:11805), C4H7O3, charge -1, SMILES CC(CO)C(=O)[O-]
- H(+) (MNXM1; mnx:PROTON), H, charge 1, SMILES [H+]
- CoA (MNXM727276; chebi:57287), C21H32N7O16P3S, charge -4, SMILES CC(C)(COP(=O)([O-])OP(=O)([O-])OC[C@H]1O[C@@H](N2C=NC3=C2N=CN=C3N)[C@H](O)[C@@H]1OP(=O)([O-])[O-])[C@@H](O)C(=O)NCCC(=O)NCCS
- (R)-3-hydroxy-isobutanoyl-CoA (MNXM726149; metacycM:CPD-12174), C25H38N7O18P3S, charge -4, SMILES C[C@H](CO)C(=O)SCCNC(=O)CCNC(=O)[C@H](O)C(C)(C)COP(=O)([O-])OP(=O)([O-])OC[C@H]1O[C@@H](N2C=NC3=C2N=CN=C3N)[C@H](O)[C@@H]1OP(=O)([O-])[O-]
- H2O (WATER; mnx:WATER), H2O, charge 0, SMILES [H]O[H]
EC numbers: 3.1.2.4 (3-hydroxyisobutyryl-CoA hydrolase)

The same reaction in each source database:
- ModelSEED rxn03433 ((S)-3-Hydroxyisobutyryl-CoA hydrolase; R05064): H2O + (S)-3-Hydroxyisobutyryl-CoA = CoA + H+ + 3-Hydroxyisobutyrate
